neu3.2 (ZFIN:ZDB-GENE-040801-262)
Organism: Danio rerio
Type: Gene Ontology causal activity model

Annotated activities:
- neu3.2 has exo-alpha-sialidase activity [PMID 17708749]
Other statements:
- neu3.2 (located in cytosol) [PMID 17708749]